Organism: Homo sapiens
Source: TRRUST v2
Content: regulatory links found by sentence-based text mining and checked by hand

Activated targets (1):
- ABCB1 (ATP binding cassette subfamily B member 1): PMID 23542036

Repressed targets (2):
- CDKN2A (cyclin dependent kinase inhibitor 2A): PMID 15716352
- MAOB (monoamine oxidase B): PMID 20980443

Targets, direction not stated (1):
- CDKN1A (cyclin dependent kinase inhibitor 1A): PMID 21258403

Transcription factor: EAPP (E2F associated phosphoprotein)
